MNXR178569: RXN4KF-15.c

Reaction: oryzalexin D = oryzalexin B
Not balanced or not checked.
Compounds:
- oryzalexin D (MNXM146211; chebi:78256), C20H32O2, charge 0, SMILES C=C[C@@]1(C)C=C2[C@@H](CC1)[C@]1(C)CC[C@@H](O)C(C)(C)[C@H]1C[C@@H]2O
- oryzalexin B (MNXM148387; metacycM:CPD-16613), C20H30O2, charge 0, SMILES C=C[C@@]1(C)C=C2[C@@H](CC1)[C@]1(C)CCC(=O)C(C)(C)[C@H]1C[C@@H]2O

The same reaction in each source database:
- ModelSEED rxn28852 (RXN4KF-15.c): 3, 7-Dihydroxy-(+)-sandaracopimaradiene = 2 H+ + 3-Hydroxy-7-oxy-sandaracopimaradien
